Relations of Homo sapiens FAM86EP in Comparative Toxicogenomics Database, through Pathway Commons
Gene-to-gene relations here were derived automatically, often by joining two papers through a shared chemical. They need not mean that one gene acts on the other.

FAM86EP has its state changed by AQP7 [PMID 11972053, 32406909]; AQP9 [PMID 11972053, 19341753, 32406909]; AS3MT [PMID 28537708, 32406909]; CTSL [PMID 23968587, 32406909]; GSTO1 [PMID 16930657, 32406909]; PNP [PMID 12928150, 19248796, 32406909]; SLCO1B1 [PMID 16479312, 32406909].
FAM86EP is affected by 17beta-estradiol [PMID 31614463]; N,N-diethyl-m-toluamide [PMID 28991164]; Resveratrol [PMID 23557933]; all-trans-retinoic acid [PMID 23724009]; aristolochic acid A [PMID 33212167]; arsenite(3-) [PMID 32406909]; benzo[e]pyrene [PMID 30157460]; bisphenol A [PMID 31601247]; cylindrospermopsin [PMID 24921660]; dicrotophos [PMID 28302478]; fipronil [PMID 28991164]; fulvestrant [PMID 31601247]; methapyrilene [PMID 30157460]; perfluorononanoic acid [PMID 32588087]; sunitinib [PMID 31533062].
FAM86EP is in a complex with G3BP1.